Pathway figure: Global Gene Profiling of Spontaneous Hepatocellular Carcinoma in B6C3F1 Mice: Similarities in the Molecular Landscape with Human Liver Cancer.
Paper: Global Gene Profiling of Spontaneous Hepatocellular Carcinoma in B6C3F1 Mice: Similarities in the Molecular Landscape with Human Liver Cancer. Mark J. Hoenerhoff, et al. Toxicol Pathol. 2011 Jun;39(4):678-699. PMC4955670, F5
Text mining of the figure suggests these Homo sapiens genes: WWOX, RELB, FOSL2, JUNB, JUN, MAFK, BEX1, EEF1D, FOS, NGFR, APP, LAMP2, PTEN, AFP, H19, ETS2, TOR2A, MYC, SERINC3, GAS1, GPC3, WNT3A, CTNNB1, BMI1

Caption: A network produced by Ingenuity Pathway Analysis of spontaneous mouse hepatocellular carcinoma illustrating the interactome of fetal oncogenes, protooncogenes, and cell cycle mediators that are expressed in human hepatocellular carcinoma (red, upregulation of gene expression; green, downregulation). CMYC was upregulated by quantitative reverse transcriptase polymerase chain reaction but was not represented on the microarray.
